Gefitinib
organism not stated, Comparative Toxicogenomics Database, MeSH D000077156

Gefitinib results in decreased activity of protein:
- EGFR (PMID 12906920)
- SRC (PMID 22573732)

Gefitinib results in decreased expression of mRNA:
- FOS, MKI67 (PMID 14639003)

Gefitinib affects the activity of protein:
- EGFR (PMID 23061908)

Gefitinib results in decreased susceptibility to protein:
- TGFB1 (PMID 23086930)

Interactions in context:
- Gefitinib inhibits the reaction [TGFB1 protein results in increased phosphorylation of AKT1 protein] (PMID 23086930)
- CYP1A1 protein promotes the reaction [Gefitinib binds to Glutathione] (PMID 19803472)
- CYP1A1 protein results in increased activity of and results in increased metabolism of Gefitinib (PMID 19803472)
- CYP3A4 protein promotes the reaction [Gefitinib binds to Glutathione] (PMID 19803472)
- CYP3A4 protein results in increased activity of and results in increased metabolism of Gefitinib (PMID 19803472)
- Gefitinib inhibits the reaction [EGF protein results in increased phosphorylation of EGFR protein] (PMID 15202007)
- Gefitinib inhibits the reaction [TGFB1 protein results in increased phosphorylation of MAPK1 protein] (PMID 23086930)
- Gefitinib inhibits the reaction [TGFB1 protein results in increased phosphorylation of MAPK3 protein] (PMID 23086930)
- [Resveratrol co-treated with Quercetin co-treated with Catechin co-treated with Gefitinib] results in decreased activity of MTOR protein (PMID 23061908)

Effects on cell and tissue processes:
- Gefitinib results in increased apoptotic process (PMID 14639003)
- Gefitinib results in decreased cell cycle (PMID 14639003)
- Gefitinib inhibits the reaction [EGF protein results in increased cell population proliferation] (PMID 14639003)
- Gefitinib inhibits the reaction [EGF protein results in increased cell population proliferation], in Pancreas, Cell Line, Tumor (PMID 15202007)
